A drug group

[Class]
- Metabolizing enzyme substrate

This drug group is NPL substrate.
KEGG drug group DG03304

[Members]
- Aceneuramic acid
- D11016  Aceneuramic acid (JAN/USAN)  <JP>
- D09855  Sodium aceneuramate (JAN)
